Kinetic measurements of one enzymatic reaction
Rattus norvegicus: glycerone-phosphate O-acyltransferase (EC 2.3.1.42).
  forward direction; pH 5.5, 37 °C; concentration(unknown compound) 0.114 mg/ml, concentration(Glycerone phosphate) 0 to 0.00018 M, Vmax 1.567e-07 mol s^-1 g^-1, concentration(Palmitoyl-CoA) 0.00015 M, Km(Glycerone phosphate) 8e-05 M
Rattus norvegicus: glycerone-phosphate O-acyltransferase (EC 2.3.1.42), Gnpat (Q9ES71). Source: Rat liver dihydroxyacetone-phosphate acyltransferase: enzyme characteristics and localization studies (PMID 3179324).
  forward direction; tissue liver; pH 5.5, 37 °C; Vmax 1.333e-08 mol s^-1 g^-1, concentration(unknown compound) 0.4 mg/ml, concentration(Glycerone phosphate) 0 to 0.00018 M, concentration(Palmitoyl-CoA) 0.00015 M, Km(Glycerone phosphate) 6e-05 M
Saccharomyces cerevisiae: glycerone-phosphate O-acyltransferase (EC 2.3.1.42), SCT1 (P32784), GPT2 (P36148). Source: The acyl dihydroxyacetone phosphate pathway enzymes for glycerolipid biosynthesis are present in the yeast Saccharomyces cerevisiae (PMID 1512203).
  forward direction; rate law Michaelis-Menten; pH 7.5, 30 °C; concentration(Palmitoyl-CoA) 8e-05 M, Vmax 9.833e-08 mol s^-1 g^-1, concentration(Glycerone phosphate) 0 to 0.002 M, Km(Glycerone phosphate) 0.00127 M

Reaction: Glycerone phosphate + Palmitoyl-CoA <-> Coenzyme A + Palmitoylglycerone phosphate (SABIO-RK)
MetaNetX Reaction: MNXR127626
Rhea Reaction: 40717